UBE2R2 (ubiquitin conjugating enzyme E2 R2)
Homo sapiens, PhosphoSitePlus regulatory sites

Protein type: EC 6.3.2.19; Ligase; UBIQUITIN LIGASE; Ubiquitin conjugating system; Ubiquitin ligase
UniProt: Q712K3

Modified sites with a known effect (1):
- S233 phosphorylation: DCYDDDDsGNEES__ | function: molecular association, regulation | process: transcription, altered | protein binding: BRD8 iso2 (induced) | note: CK2-dependent phosphorylation of UCB3C leads to beta-catenin degredation and  inhibition of beta-catenin transcription. | PMID 12037680
